MIS1 (SGD:S000000288)
GO-CAM causal activity model. Organism: Saccharomyces cerevisiae S288C.

Annotated activities:
- MIS1 has formate-tetrahydrofolate ligase activity [direct assay: PMID 3528153]
- MIS1 has methenyltetrahydrofolate cyclohydrolase activity [direct assay: PMID 3528153]
- MIS1 has methylenetetrahydrofolate dehydrogenase (NADP+) activity [direct assay: PMID 3528153]
- MIS1 acts in nucleobase-containing compound metabolic process [mutant phenotype: PMID 10781559]
- MIS1 acts in folic acid biosynthetic process [direct assay: PMID 3528153]
Other statements:
- MIS1 (located in mitochondrion) [high throughput direct assay: PMID 24769239]